Pathway: pentose and glucuronate interconversion
Organism: Cupriavidus taiwanensis (strain DSM 17343 / BCRC 17206 / CCUG 44338 / CIP 107171 / LMG 19424 / R1) (Ralstonia taiwanensis (strain LMG 19424))

Class: Carbohydrate metabolism

Member: Mannonate dehydratase, gene uxuA (RALTA_A1563), UniProt B3R1A0, EC 4.2.1.8
  D-mannonate = 2-dehydro-3-deoxy-D-gluconate + H2O [RHEA:20097]
  Cofactors: Fe(2+), Mn(2+)
  Function: Catalyzes the dehydration of D-mannonate.
  Evidence for the pathway: by sequence model
